Hexim1 (MGI:MGI:2385923)
GO-CAM causal activity model. Organism: Mus musculus.

Annotated activities:
- Hexim1 acts causally upstream of or within heart development (results in development of left atrium) [mutant phenotype: PMID 15172687]
- Hexim1 acts causally upstream of or within heart development (results in development of heart left ventricle) [mutant phenotype: PMID 15172687]
- Hexim1 acts causally upstream of or within negative regulation of DNA-templated transcription [direct assay: PMID 12119119]
Other statements:
- Hexim1 (located in nucleus) [direct assay: PMID 12119119]